Fumigaclavine A (cpd31105) in ModelSEED biochemistry

formula C18H23N2O2, charge 1, mass 298.1681; SMILES CC(=O)O[C@@H]1[C@@H]2c3cccc4[nH]cc(c34)C[C@H]2[NH+](C)C[C@H]1C; InChIKey GJSSYQDXZLZOLR-ONUGHKICSA-O

KEGG C20436

Formed in:
- Acetyl-CoA + Fumigaclavine B <=> CoA + Fumigaclavine A (rxn40077, EC 2.3.1.205)
Consumed in:
- DMAPP + Fumigaclavine A <=> PPi + Fumigaclavine C (rxn40078, EC 2.5.1.100)